Relations between molecules in a Homo sapiens pathway from PathBank.
These relations were computed from reaction records, so a cited paper may support only one of the underlying steps.

ALOX15 catalyses a step that precedes the step catalysed by GPX1 [PMID 1662607, 2217179, 2318885, 2377602, 2501828, 6816802 and 6 more].
ALOX5 catalyses a step that precedes the step catalysed by GPX1 [PMID 3006030, 3118366, 3164719, 6816802, 8428933, 10549853 and 3 more]; LTA4H [PMID 1897988, 2995393, 3006030, 3118366, 3164719, 6322165 and 13 more].
PLA2G4B catalyses a step that precedes the step catalysed by ALOX12, ALOX15, ALOX15B, ALOX5.
PTGDS catalyses a step that precedes the step catalysed by AKR1C3 [PMID 8093029].
PTGS1 catalyses a step that precedes the step catalysed by PTGES [PMID 1907252, 10922363, 11847219, 14511332]; PTGIS [PMID 1380156, 1907252, 2120373, 2491846, 4514999, 7947975 and 4 more]; PTGS2 [PMID 1380156, 4514999, 4521806, 4776443, 7947975, 9139685 and 9 more]; TBXAS1 [PMID 945611, 1380156, 1907252, 4514999, 7925341, 7947975 and 4 more].
PTGS2 catalyses a step that precedes the step catalysed by PTGES [PMID 1907252, 10922363, 11847219, 14511332, 16373578]; PTGIS [PMID 1380156, 1907252, 2120373, 2491846, 4514999, 7947975 and 5 more]; PTGS1 [PMID 1380156, 4514999, 4521806, 4776443, 7947975, 9139685]; TBXAS1 [PMID 945611, 1380156, 4514999, 7925341, 7947975, 9139685 and 4 more].
5-HPETE is consumed under control of ALOX5, GPX1.
Each of Lecithin, PC(14:0/20:4(5Z,8Z,11Z,14Z)), 1-myristoyl-sn-glycero-3-phosphocholine is consumed under control of PLA2G4B.
11,12-EET is consumed under control of EPHX2.
dioxygen is consumed under control of CYP2U1, CYP4A11, CYP4F8.
prostaglandin E2 is consumed under control of CBR1 [PMID 7005231, 18493841].
prostaglandin H2 is consumed under control of PRXL2B [PMID 18006499, 20950588]; PTGDS [PMID 20667974]; PTGES [PMID 10922363, 12835322, 18682561]; PTGIS [PMID 15115769, 17641676]; TBXAS1 [PMID 7925341, 11297515, 11465543, 18264100].
prostaglandin D2 is consumed under control of AKR1C3 [PMID 3862115, 15047184, 19010312, 19997560, 20036328].
15(S)-HPETE is consumed under control of CYP2C8; GPX1 [PMID 2501828].
leukotriene B4 is consumed under control of CYP4F2 [PMID 9539102, 9799565].
leukotriene A4 is consumed under control of LTA4H [PMID 2995393, 6490615]; LTC4S [PMID 7937884, 8052639].
arachidonic acid is consumed under control of ALOX12B [PMID 30258081]; ALOX12 [PMID 17027136]; ALOX15B, CYP2E1, CYP2J2, CYP2U1, CYP4F8, PLA2G4B; ALOX15 [PMID 8305483, 23872364]; ALOX5 [PMID 18295198, 18951527, 30258081]; CYP2B6, CYP2C8 [PMID 12675279]; CYP4A11, CYP4F3 [PMID 30259074]; PTGS1 [PMID 9266823, 10718109, 12538810, 12545150, 16141368, 20933508]; PTGS2 [PMID 8621535, 9266823, 10718109, 12538810, 18297109, 21857970 and 1 more].
glutathione is consumed under control of GPX1 [PMID 10833429, 10919671, 12398934, 12829378, 23152058, 25047527]; LTC4S.
leukotriene C4 is consumed under control of GGT1 [PMID 6122208, 21447318].
prostaglandin G2 is consumed under control of PTGS1, PTGS2 [PMID 1380156, 4514999, 7947975, 9139685].
Each of 11H-14,15-EETA, 15H-11,12-EETA is consumed under control of CYP2C8.
Each of 14,15-EET, 5,6-EET, 8,9-EET is consumed under control of EPHX2 [PMID 12468260, 15096040].
5-HPETE is used to produce 5(S)-HETE, glutathione disulfide, leukotriene A4.
Each of Lecithin, PC(14:0/20:4(5Z,8Z,11Z,14Z)) is used to produce 1-myristoyl-sn-glycero-3-phosphocholine, arachidonic acid.
11,12-EET is used to produce (5Z,8Z,14Z)-11,12-dihydroxyicosatrienoic acid.
dioxygen is used to produce 20-HETE, water.
prostaglandin E2 is used to produce prostaglandin F2alpha [PMID 7005231, 18493841]; prostaglandin A2 [PMID 2717650, 5903721].
prostaglandin I2 is used to produce 6-oxoprostaglandin F1alpha [PMID 15115769].
prostaglandin H2 is used to produce prostaglandin E2 [PMID 10922363, 12835322, 18682561]; prostaglandin I2 [PMID 15115769, 17641676]; prostaglandin F2alpha [PMID 10622721, 14979715, 16475787, 18006499, 20950588]; prostaglandin D2 [PMID 11672424, 12627223, 20667974]; thromboxane A2 [PMID 7925341, 11465543].
prostaglandin D2 is used to produce prostaglandin J2 [PMID 11907120]; 11-epi-prostaglandin F2alpha [PMID 3862115, 15047184].
12(S)-HPETE is used to produce 12(S)-HETE [PMID 6816802, 8428933, 11115402]; 12-oxo-ETE.
thromboxane A2 is used to produce thromboxane B2 [PMID 1059088, 11297515].
15(S)-HPETE is used to produce 15(S)-HETE [PMID 2501828]; 11H-14,15-EETA, 15H-11,12-EETA, 5,6-Ep-15S-HETE, glutathione disulfide.
20-hydroxy-leukotriene B4 is used to produce 20-hydroxy-20-oxoleukotriene B4.
leukotriene B4 is used to produce 20-hydroxy-leukotriene B4 [PMID 9539102, 9799565]; 12-dehydro-leukotriene B4 [PMID 8394361, 8576264, 9461497].
leukotriene A4 is used to produce leukotriene B4 [PMID 2995393, 6490615]; leukotriene C4 [PMID 7937884, 8052639].
arachidonic acid is used to produce 11,12-EET, 12(R)-HPETE, 12(S)-HPETE, 14,15-EET, 15(S)-HPETE, 16(R)-HETE, 19(S)-HETE, 20-HETE, 5,6-EET, 5-HPETE, 8(S)-HPETE, 8,9-EET, 8beta-prostane, Lecithin, PC(14:0/20:4(5Z,8Z,11Z,14Z)), prostaglandin G2, water.
glutathione is used to produce 15(S)-HETE, 5(S)-HETE, glutathione disulfide, leukotriene C4.
leukotriene C4 is used to produce L-glutamic acid; leukotriene D4 [PMID 6122208, 21447318].
prostaglandin J2 is used to produce 13,14-dihydro-Delta(12)-prostaglandin J2 [PMID 11907120].
prostaglandin C2 is used to produce prostaglandin B2 [PMID 234423, 11301410].
prostaglandin G2 is used to produce prostaglandin H2 [PMID 1380156, 4514999, 7947975, 9139685].
prostaglandin A2 is used to produce prostaglandin C2 [PMID 234423, 11301410].
13,14-dihydro-Delta(12)-prostaglandin J2 is used to produce 15-deoxy-Delta(12,14)-prostaglandin J2 [PMID 11907120].
6-oxoprostaglandin F1alpha is used to produce 6-oxoprostaglandin E1.
5(S)-HETE is used to produce 5-oxo-ETE [PMID 1326548].
thromboxane B2 is used to produce 11-dehydro-thromboxane B2 [PMID 3461463, 3823488, 8200461].
8beta-prostane is used to produce 2,3-dinor-8-epi-prostaglandin F1alpha, 2,3-dinor-8-epi-prostaglandin F2alpha.
11H-14,15-EETA is used to produce 11,14,15-trihydroxy-(5Z,8Z,12E)-icosatrienoic acid.
12(R)-HPETE is used to produce 12(R)-HETE [PMID 6816802, 8428933, 11115402].
14,15-EET is used to produce (5Z,8Z,11Z)-14,15-dihydroxyicosatrienoic acid [PMID 12468260, 15096040].
15H-11,12-EETA is used to produce 11,12,15-THETA.
5,6-EET is used to produce 5,6-DHET [PMID 12468260, 15096040].
8(S)-HPETE is used to produce 8(S)-HETE.
8,9-EET is used to produce (5Z,11Z,14Z)-8,9-dihydroxyicosatrienoic acid [PMID 12468260, 15096040].
5,6-Ep-15S-HETE is used to produce leukotriene A4.
1-myristoyl-sn-glycero-3-phosphocholine is used to produce Lecithin, PC(14:0/20:4(5Z,8Z,11Z,14Z)).
AKR1C3 controls production of 11-epi-prostaglandin F2alpha [PMID 3862115, 15047184].
ALOX12 controls production of 12(S)-HPETE [PMID 2217179, 2318885, 2377602, 8334154].
ALOX12B controls production of 12(R)-HPETE [PMID 9618483].
ALOX15 controls production of 15(S)-HPETE [PMID 1662607, 8334154, 11839751, 17662651, 18570379].
ALOX15B controls production of 8(S)-HPETE.
ALOX5 controls production of 5-HPETE; leukotriene A4 [PMID 3006030, 3118366, 3164719].
CBR1 controls production of prostaglandin F2alpha [PMID 7005231, 18493841].
CYP2B6 controls production of 11,12-EET [PMID 8651708]; 14,15-EET, 5,6-EET, 8,9-EET [PMID 8631948, 8651708, 8913342, 11451964].
CYP2C8 controls production of 11,12,15-THETA, 11,14,15-trihydroxy-(5Z,8Z,12E)-icosatrienoic acid, 11H-14,15-EETA, 15H-11,12-EETA, 16(R)-HETE.
Each of CYP2E1, CYP2J2 controls production of 19(S)-HETE.
CYP2U1 controls production of 19(S)-HETE, water; 20-HETE [PMID 9618440, 12432928, 14660610, 15258110, 15611369].
CYP4A11 controls production of water; 20-HETE [PMID 9618440, 12432928, 14660610, 15258110, 15611369, 30259074].
CYP4F2 controls production of 20-hydroxy-leukotriene B4 [PMID 9539102, 9799565].
CYP4F3 controls production of 20-HETE [PMID 30259074].
CYP4F8 controls production of 20-HETE, water.
EPHX2 controls production of (5Z,11Z,14Z)-8,9-dihydroxyicosatrienoic acid, (5Z,8Z,11Z)-14,15-dihydroxyicosatrienoic acid, (5Z,8Z,14Z)-11,12-dihydroxyicosatrienoic acid, 5,6-DHET [PMID 12468260, 15096040].
GGT1 controls production of L-glutamic acid; leukotriene D4 [PMID 6122208, 21447318].
GPX1 controls production of 15(S)-HETE [PMID 2501828]; glutathione disulfide; 5(S)-HETE [PMID 6816802, 8428933, 10549853, 11115402].
LTA4H controls production of leukotriene B4 [PMID 2827578, 2995393, 6490615, 17371808, 20840853].
LTC4S controls production of leukotriene C4 [PMID 7937884, 8052639, 10666225].
PLA2G4B controls production of 1-myristoyl-sn-glycero-3-phosphocholine, Lecithin, PC(14:0/20:4(5Z,8Z,11Z,14Z)), arachidonic acid.
PRXL2B controls production of prostaglandin F2alpha [PMID 18006499, 20950588].
PTGDS controls production of prostaglandin D2 [PMID 20667974].
PTGES controls production of prostaglandin E2 [PMID 10922363, 12835322, 17369862, 18682561, 19428335, 20042640].
PTGIS controls production of prostaglandin I2 [PMID 15115769, 17641676].
Each of PTGS1, PTGS2 controls production of prostaglandin H2 [PMID 1380156, 4514999, 7947975, 9139685]; prostaglandin G2 [PMID 4521806, 4776443].
TBXAS1 controls production of thromboxane A2 [PMID 7925341, 11465543].
Each of 5-HPETE, 15(S)-HPETE, leukotriene A4 reacts with glutathione.
dioxygen reacts with arachidonic acid.
arachidonic acid reacts with 1-myristoyl-sn-glycero-3-phosphocholine.

Genes (29): AKR1C3, ALOX12, ALOX12B, ALOX15, ALOX15B, ALOX5, CBR1, CYP2B6, CYP2C8, CYP2E1, CYP2J2, CYP2U1, CYP4A11, CYP4F2, CYP4F3, CYP4F8, EPHX2, GGT1, GPX1, LTA4H, LTC4S, PLA2G4B, PRXL2B, PTGDS, PTGES, PTGIS, PTGS1, PTGS2, TBXAS1
Small molecules (65): (5Z,11Z,14Z)-8,9-dihydroxyicosatrienoic acid; (5Z,8Z,11Z)-14,15-dihydroxyicosatrienoic acid; (5Z,8Z,14Z)-11,12-dihydroxyicosatrienoic acid; 1-myristoyl-sn-glycero-3-phosphocholine; 11,12,15-THETA; 11,12-EET; 11,14,15-trihydroxy-(5Z,8Z,12E)-icosatrienoic acid; 11-dehydro-thromboxane B2; 11-epi-prostaglandin F2alpha; 11H-14,15-EETA; 12(R)-HETE; 12(R)-HPETE; 12(S)-HETE; 12(S)-HPETE; 12-dehydro-leukotriene B4; 12-oxo-ETE; 13,14-dihydro-Delta(12)-prostaglandin J2; 14,15-EET; 15(S)-HETE; 15(S)-HPETE; 15-deoxy-Delta(12,14)-prostaglandin J2; 15H-11,12-EETA; 16(R)-HETE; 19(S)-HETE; 2,3-dinor-8-epi-prostaglandin F1alpha; 2,3-dinor-8-epi-prostaglandin F2alpha; 20-HETE; 20-hydroxy-20-oxoleukotriene B4; 20-hydroxy-leukotriene B4; 5(S)-HETE; 5,6-DHET; 5,6-EET; 5,6-Ep-15S-HETE; 5-HPETE; 5-oxo-ETE; 6-oxoprostaglandin E1; 6-oxoprostaglandin F1alpha; 8(S)-HETE; 8(S)-HPETE; 8,9-EET; 8beta-prostane; L-glutamic acid; Lecithin; PC(14:0/20:4(5Z,8Z,11Z,14Z)); arachidonic acid; dioxygen; glutathione; glutathione disulfide; leukotriene A4; leukotriene B4; leukotriene C4; leukotriene D4; prostaglandin A2; prostaglandin B2; prostaglandin C2; prostaglandin D2; prostaglandin E2; prostaglandin F2alpha; prostaglandin G2; prostaglandin H2; prostaglandin I2; prostaglandin J2; thromboxane A2; thromboxane B2; water

Pathway: Lumiracoxib Action Pathway